Curated chemical-gene interactions, Comparative Toxicogenomics Database
Organism: Chrysemys picta

Interactions in context:
- the compound binds to and results in increased activity of ESR1 protein (PMID 33049310)

Compound: 2,4-dihydroxybenzophenone (MeSH C121479)
